Pathway figure: Proposed model of mechanism by which inhibition of PKA phosphorylation of RyR2 prevents intracellular Ca2+ leak in heart failure
Paper: Ryanodine receptor/calcium release channel PKA phosphorylation: A critical mediator of heart failure progression. Xander H. T. Wehrens, et al. Proc Natl Acad Sci U S A. 2006 Jan 17;103(3):511-518. PMC1334677, Fig. 6
Candidate Homo sapiens genes, from OCR of the figure and alias matching: ADCY8, ADCY7, ADCY6, PRKAR1A, ADCY5, PRKAR2A, ADCY4, ADCY3, ADCY2, ADCY10, PRKAR2B, ADCY1, ADCY9, PRKACB, RYR2, PRKACG, PRKAR1B, PRKACA

Caption: Proposed model of mechanism by which inhibition of PKA phosphorylation of RyR2 prevents intracellular Ca2+ leak in heart failure. (Left) The cardiac ryanodine receptor exists in clusters of tetrameric calcium-release channels located on the SR membrane. Each RyR2 monomer contains one PKA phosphorylation site Ser-2808 (S) and binds one PKA enzyme complex (in the cartoon, only one PKA complex is shown per tetrameric channel). (Middle) During heart failure, persistent activation of the fight-or-flight stress response causes chronic activation of the β-adrenergic signaling pathway and PKA hyperphosphorylation of RyR2 (stars depict posttranslational modification by PO4 molecules). Chronic PKA hyperphosphorylation of RyR2 is associated with calstabin2 depletion of the channel complex (symbolized by dissociation of octagons from RyR2). (Right) In RyR2-S2808A mice, substitution of Ser-2808 by Ala prevents RyR2 PKA hyperphosphorylation and SR Ca2+ leak that has beneficial effects, including reduced maladaptive remodeling after MI.
